# KAT2A (lysine acetyltransferase 2A)

Organism: Homo sapiens
Source: PhosphoSitePlus regulatory sites

Modified sites with a known effect (5):
- T272 phosphorylation: LNYWKLEtPAQFRQR | domain PCAF_N | function: acetylation; enzymatic activity, induced | note: enhanced acetyltransferase acivity, PGC-1a acetylation, suppresses gluconeogenesis | PMID 24870244
- S307 phosphorylation: HVPQSCDsLPRYETT | domain PCAF_N | function: acetylation; enzymatic activity, induced | process: transcription, altered | note: direct opposition to Sirt1; increases PGC-1a acetylation;  Regulates the gluconeogenic transcriptional response of fasted  mice | PMID 23142079
- S372 phosphorylation: EEIYGANsPIWESGF | function: acetylation; enzymatic activity, induced | note: enhanced acetyltransferase acivity, PGC-1a acetylation, suppresses gluconeogenesis | PMID 24870244
- K549 acetylation: LVFDPKHkTLALIKD | domain Acetyltransf_1 | function: acetylation; enzymatic activity, induced | process: transcription, altered | note: direct opposition to Sirt1; increases PGC-1a acetylation;  Regulates the gluconeogenic transcriptional response of fasted  mice | PMID 23142079
- T735 phosphorylation: KDPDQLYtTLKNLLA | function: acetylation; enzymatic activity, induced | process: transcription, altered | note: direct opposition to Sirt1; increases PGC-1a acetylation;  Regulates the gluconeogenic transcriptional response of fasted  mice | PMID 23142079

Protein type: ACETYLTRANSFERASE; Acetyltransferase; CROTONYLASE; EC 2.3.1.48; crotonylase
UniProt: Q92830
